EC 1.17.4.5: vitamin-K-epoxide reductase (warfarin-insensitive)

Other names: vitamin K 2,3-epoxide reductase
Class: Oxidoreductases (EC 1.-.-.-) > Acting on CH or CH2 groups (EC 1.17.-.-) > With a disulfide as acceptor (EC 1.17.4.-)
Reaction catalysed:
- 3-hydroxy-2-methyl-3-phytyl-2,3-dihydro-1,4-naphthoquinone + oxidized dithiothreitol = 1,4-dithiothreitol + 2,3-epoxyphylloquinone
Rhea reactions: 3-hydroxy-2-methyl-3-phytyl-2,3-dihydro-1,4-naphthoquinone + oxidized dithiothreitol = 1,4-dithiothreitol + 2,3-epoxyphylloquinone (RHEA:21560)
Comments:
- Vitamin K 2,3-epoxide is reduced to 3-hydroxy- (and 2-hydroxy-) vitamin K by 1,4-dithiothreitol, which is oxidized to a disulfide.
- Not inhibited by warfarin (cf. EC 1.17.4.4).
- Formerly EC 1.1.4.2.
